Relations between molecules in a Homo sapiens pathway from NCI Pathway Interaction Database.
These relations were computed from reaction records, so a cited paper may support only one of the underlying steps.

Ca ++ affects RHOA [PMID 9029085, 9182672, 9600933, 10779358, 10980705, 11443056 and 17 more].
CD14 changes the state of BGN, TLR1 [PMID 16025156]; HSPD1 [PMID 10623794, 12594256, 16148103, 19875724]; LY96 [PMID 10623794, 12594256, 16025156, 16148103, 19875724]; SFTPA1 [PMID 12055204, 16834340]; TLR2 [PMID 16025156, 19122641]; TLR4 [PMID 10623794, 12055204, 12594256, 16025156, 16148103, 16834340 and 1 more]; VCAN [PMID 19122641].
HMGB1 changes the state of CHUK, IKBKB, IKBKG [PMID 11390458, 14660645, 17707128]; RHOA [PMID 9029085, 9600933, 10779358, 11443056, 11777936, 11779461 and 12 more].
IRAK1 changes the state of CHUK, IKBKG [PMID 8614802, 8638164, 9744859, 10094049, 10433815, 10606001 and 36 more]; IKBKB [PMID 8614802, 8638164, 9744859, 10022904, 10094049, 10433815 and 37 more].
IRAK2 changes the state of CHUK, IKBKB, IKBKG [PMID 8638164, 9744859, 10094049, 10606001, 10807933, 10838074 and 22 more].
Each of IRAK4, TLR1, TLR2, TLR6 changes the state of CHUK, IKBKB, IKBKG [PMID 11390458, 14660645, 17707128].
LY96 changes the state of CHUK, IKBKB, IKBKG [PMID 11390458, 14660645, 17707128]; IRAK1 [PMID 10217414, 11923871, 11960013, 14625308, 17337443, 17767165 and 1 more]; RHOA [PMID 9029085, 9600933, 10779358, 11443056, 11777936, 11779461 and 12 more].
MYD88 changes the state of CHUK, IKBKB, IKBKG [PMID 11390458, 14660645, 17707128]; IRAK1 [PMID 8599092, 10217414, 11923871, 11960013, 12034707, 12297423 and 4 more].
Each of S100A8, S100A9 changes the state of IRAK1 [PMID 10217414, 11923871, 11960013, 14625308, 17337443, 17767165 and 1 more].
TIRAP changes the state of CHUK, IKBKB, IKBKG [PMID 11390458, 14660645, 17707128]; IRAK1 [PMID 10217414, 11923871, 11960013, 14625308, 17337443, 17767165 and 1 more].
TLR4 changes the state of CHUK, IKBKG [PMID 11390458, 14660645, 17707128]; IKBKB [PMID 11390458, 14660645, 17707128, 36350155]; IRAK1 [PMID 10217414, 11923871, 11960013, 14625308, 17337443, 17767165 and 1 more]; RHOA [PMID 9029085, 9600933, 10779358, 11443056, 11777936, 11779461 and 12 more].
Each of LY96, S100A8, S100A9, TIRAP, TLR4 controls phosphorylation of IRAK1 [PMID 17767165].
MYD88 controls phosphorylation of IRAK1 [PMID 12034707, 17767165].
CD14 controls transport of BGN [PMID 16025156]; HSPD1 [PMID 10623794, 12594256, 16148103, 19875724]; SFTPA1 [PMID 12055204, 16834340]; VCAN [PMID 19122641].
Found in complexes with one another: HMGB1, IRAK1, IRAK2, IRAK4, LY96, MYD88, TIRAP, TLR1, TLR2 [PMID 10383454, 12217523, 12496252, 12620219, 14681455, 17889651 and 3 more].
Found in complexes with one another: BGN, LY96, MYD88, TIRAP, TLR1, TLR2.
Found in complexes with one another: HSPD1, LY96, MYD88, TIRAP, TLR1, TLR2.
Found in complexes with one another: SAA1, TLR1, TLR2.
Found in complexes with one another: SAA2, TLR1, TLR2.
Found in complexes with one another: SFTPA1, TLR1, TLR2.
Found in complexes with one another: TLR1, TLR2, VCAN.
Found in complexes with one another: TLR2, TLR6 [PMID 14681455, 33576548, 34180006].
Found in complexes with one another: LY96, MYD88, S100A8, S100A9, TIRAP, TLR4 [PMID 12217523, 12360211, 14609719, 14681455, 17050004, 17553524 and 5 more].
Found in complexes with one another: HMGB1, IRAK1, IRAK2, IRAK4, TLR4 [PMID 12217523].
Found in complexes with one another: BGN, TLR4.
Found in complexes with one another: HSPD1, TLR4.
Found in complexes with one another: SFTPA1, TLR4.
Found in complexes with one another: CHUK, IKBKB, IKBKG [PMID 9346485, 9751059, 9751060, 10893415, 11057907, 11971985 and 10 more].
Found in complexes with one another: TICAM1, TLR3.

Genes (26): BGN, CD14, CHUK, HMGB1, HSPD1, IKBKB, IKBKG, IRAK1, IRAK2, IRAK4, LY96, MYD88, RHOA, S100A8, S100A9, SAA1, SAA2, SFTPA1, TICAM1, TIRAP, TLR1, TLR2, TLR3, TLR4, TLR6, VCAN
Small molecules (1): Ca ++

Pathway: Endogenous TLR signaling